EC 1.1.1.146: 11beta-hydroxysteroid dehydrogenase (BRENDA) (part 9 of 15)

Dzyakanchuk, A.A.; Balazs, Z.; Nashev, L.G.; Amrein, K.E.; Odermatt, A. 11beta-Hydroxysteroid dehydrogenase 1 reductase activity is dependent on a high ratio of NADPH/NADP(+) and is stimulated by extracellular glucose (2009), Mol. Cell. Endocrinol., 301, 137-141.
Organisms: Homo sapiens, Mus musculus
Substrates and products: cortisol + NADP+ <=> cortisone + NADPH [Mus musculus, Homo sapiens]
Cofactors: NADP+ (11beta-hydroxysteroid dehydrogenase 1 reductase activity is dependent on a high ratio of NADPH/NADP+) [Mus musculus, Homo sapiens]; NADPH (11beta-hydroxysteroid dehydrogenase 1 reductase activity is dependent on a high ratio of NADPH/NADP+) [Mus musculus, Homo sapiens]
Activators (+): glucose (coexpression with hexose-6-phosphate dehydrogenase potentiates 11beta-HSD1 reductase activity at high glucose, this effect is significantly decreased at low glucose, with concomitantly increased 11beta-HSD1 dehydrogenase activity) [Mus musculus, Homo sapiens]
Localisation: microsome [Mus musculus, Homo sapiens]
Source tissue: 3T3-L1 cell [Mus musculus]; adipocyte [Mus musculus]
Cloning: expressed in HEK-293 cells [Homo sapiens]; expressed in rat H4IIE hepatoma cells [Mus musculus]
Names used: 11beta-HSD1 [Mus musculus, Homo sapiens]; 11beta-hydroxysteroid dehydrogenase 1 [Mus musculus, Homo sapiens]

Su, X.; Vicker, N.; Trusselle, M.; Halem, H.; Culler, M.D.; Potter, B.V. Discovery of novel inhibitors of human 11beta-hydroxysteroid dehydrogenase type 1 (2009), Mol. Cell. Endocrinol., 301, 169-173.
Organisms: Homo sapiens
Substrates and products: cortisol + NADP+ <=> cortisone + NADPH
Cofactors: NADP+
Inhibitors (-): 2,5-dichloro-N-(2-methyl-1,3-benzothiazol-5-yl)benzenesulfonamide; 2-(adamantan-1-yl)-N-methyl-N-(thiophen-3-ylmethyl)acetamide; 2-adamantan-1-yl-N-methyl-N-thiophen-2-ylmethyl-acetamide; 3,5-dichloro-N-(2-methyl-1,3-benzothiazol-5-yl)benzamide; 5-(adamantan-1-ylcarbonyl)-4H,5H,6H,7H-thieno[3,2-c]pyridine; N-(4-chloro-2-methyl-1,3-benzothiazol-5-yl)adamantane-1-carboxamide; N-(furan-2-ylmethyl)-N-methyladamantane-1-carboxamide; N-(thiophen-2-ylmethyl)adamantane-1-carboxamide; N-methyl-N-(thiophen-2-ylmethyl)adamantane-1-carboxamide; N-methyl-N-(thiophen-3-ylmethyl)adamantane-1-carboxamide; N-methyl-N-[(1-methyl-1H-pyrrol-2-yl)methyl]adamantane-1-carboxamide; N-methyl-N-[2-(thiophen-2-yl)ethyl]adamantane-1-carboxamide; N-[(1-methyl-1H-pyrrol-2-yl)methyl]adamantane-1-carboxamide; N-[2-(thiophen-2-yl)ethyl]adamantane-1-carboxamide
IC50: 0.000113 mM for N-methyl-N-[(1-methyl-1H-pyrrol-2-yl)methyl]adamantane-1-carboxamide; 0.000125 mM for N-methyl-N-(thiophen-3-ylmethyl)adamantane-1-carboxamide; 0.000229 mM for N-methyl-N-(thiophen-2-ylmethyl)adamantane-1-carboxamide; 0.000249 mM for N-(furan-2-ylmethyl)-N-methyladamantane-1-carboxamide; 0.000308 mM for 2-adamantan-1-yl-N-methyl-N-thiophen-2-ylmethyl-acetamide; 0.00035 mM for 2-(adamantan-1-yl)-N-methyl-N-(thiophen-3-ylmethyl)acetamide; 0.000403 mM for N-(thiophen-2-ylmethyl)adamantane-1-carboxamide; 0.000435 mM for 5-(adamantan-1-ylcarbonyl)-4H,5H,6H,7H-thieno[3,2-c]pyridine; 0.000448 mM for N-methyl-N-[2-(thiophen-2-yl)ethyl]adamantane-1-carboxamide; 0.000679 mM for N-[2-(thiophen-2-yl)ethyl]adamantane-1-carboxamide; 0.0017 mM for N-[(1-methyl-1H-pyrrol-2-yl)methyl]adamantane-1-carboxamide; 0.0032 mM for 3,5-dichloro-N-(2-methyl-1,3-benzothiazol-5-yl)benzamide (at 37°C); 0.0032 mM for 2,5-dichloro-N-(2-methyl-1,3-benzothiazol-5-yl)benzenesulfonamide (at 37°C); 0.00528 mM for N-(4-chloro-2-methyl-1,3-benzothiazol-5-yl)adamantane-1-carboxamide
Cloning: expressed in HEK-293 cells
Names used: 11beta-HSD1; 11beta-hydroxysteroid dehydrogenase type 1

Abbott, A.N.; Guidry, T.V.; Welsh, K.J.; Thomas, A.M.; Kling, M.A.; Hunter, R.L.; Actor, J.K. 11beta-hydroxysteroid dehydrogenases are regulated during the pulmonary granulomatous response to the mycobacterial glycolipid trehalose-6,6-dimycolate (2009), Neuroimmunomodulation, 16, 147-154.
Organisms: Mus musculus
Activators (+): 11beta-HSD2mRNA expression increases 2.5fold on day 3 after injection of trehalose-6,6'-dimycolate
Inhibitors (-): 11beta-HSD1 mRNA decreases 4fold on day 3 after injection of trehalose-6,6'-dimycolate
Source tissue: lung
Names used: 11beta-HSD1 (isozyme); 11beta-HSD2 (isozyme)

Gong, R.; Morris, D.J.; Brem, A.S. Variable expression of 11beta Hydroxysteroid dehydrogenase (11beta-HSD) isoforms in vascular endothelial cells (2008), Steroids, 73, 1187-1196.
Organisms: Homo sapiens, Rattus norvegicus
Protein: HSD11B2 (P80365) [Homo sapiens]
Source tissue: aorta [Rattus norvegicus]; glomerular endothelial cell (isoform 11beta-HSD1 is clearly expressed while isoform 11beta-HSD2 is much less prominent, 11beta-HSD1 protein expression predominates in endothelial cells and varies during periods of growth) [Rattus norvegicus, Homo sapiens]; HUVEC cell [Homo sapiens]; kidney [Homo sapiens, Rattus norvegicus]; umbilical vein endothelial cell (isoform 11beta-HSD1 is clearly expressed while isoform 11beta-HSD2 is much less prominent, 11beta-HSD1 protein expression predominates in endothelial cells and varies during periods of growth) [Homo sapiens]; vascular endothelial cell [Homo sapiens, Rattus norvegicus]
Molecular weight: 34000 Da (isoform 11beta-HSD1, SDS-PAGE) [Homo sapiens, Rattus norvegicus]
Names used: 11beta-HSD1 [Homo sapiens]; 11beta-HSD2 [Rattus norvegicus]

Mondok, A.; Varga, I.; Glaz, E.; Szucs, N.; Toth, M.; Patocs, A.; Beko, G.; Racz, K. 11beta-hydroxysteroid dehydrogenase activity in acromegalic patients with normal or impaired carbohydrate metabolism (2009), Steroids, 74, 725-729.
Organisms: Homo sapiens
Substrates and products: cortisol + NADP+ <=> cortisone + NADPH
Cofactors: NADP+
Names used: 11beta-HSD1; 11beta-hydroxysteroid dehydrogenase type 1

Skarydova, L.; Skarka, A.; Novotna, R.; Zivna, L.; Martin, H.J.; Wsol, V.; Maser, E. Partial purification and characterization of a new human membrane-bound carbonyl reductase playing a role in the deactivation of the anticancer drug oracin (2009), Toxicology, 264, 52-60.
Organisms: Homo sapiens
Substrates and products: oracin + NADPH + H+ -> 11-dihydrooracin + NADP+ (the partially purified enzyme catalyzes the reduction of oracin in a stereospecific manner and with higher efficiency and affinity compared to microsomal 11beta-HSD1. The enzyme purified from human liver reduces oracin to (-)-dihydrooracin and (+)-dihydrooracin in a ratio of 76 to 24. Whole human liver microsomes metabolise oracin with different stereospecificity, where the formation of (-)-dihydrooracin (60%) predominates over (+)-dihydrooracin (40%))
Cofactors: NADPH (specific for)
KM: 0.042 mM for oracin
Localisation: membrane; microsome
Source tissue: liver
Purification: solubilization, partially purifed by gel filtration, 73fold
Application: drug development (11beta-HSD1 will significantly contribute to the biotransformation of oracin in humans. The microsomal carbonyl reductase has a great potential to significantly impair the chemotherapy with the anticancer drug oracin)
Names used: 11beta-HSD1; 11beta-hydroxysteroid dehydrogenase type 1

Zhang, X.; Zhou, Y.; Shen, Y.; Du, L.L.; Chen, J.H.; Leng, Y.; Shen, J.H. Derivatives of (phenylsulfonamido-methyl)nicotine and (phenylsulfonamido-methyl)thiazole as novel 11beta-hydroxysteroid dehydrogenase type 1 inhibitors: synthesis and biological activities in vitro (2009), Acta Pharmacol. Sin., 30, 1344-1350.
Organisms: Homo sapiens, Mus musculus
Protein: HSD11B1 (P28845) [Homo sapiens]; Hsd11b1 (P50172) [Mus musculus]
Substrates and products: cortisone + NADPH + H+ -> cortisol + NADP+ [Homo sapiens, Mus musculus]
Inhibitors (-): 2-[(3-chlorophenylsulfonamido)methyl]-N,N-diethylthiazole-4-carboxamide [Homo sapiens, Mus musculus]; 2-[(3-chlorophenylsulfonamido)methyl]-N-cycloheptyl-N-methylthiazole-4-carboxamide [Homo sapiens, Mus musculus]; 2-[(3-chlorophenylsulfonamido)methyl]-N-cycloheptyl-N-propylthiazole-4-carboxamide [Homo sapiens, Mus musculus]; 2-[(3-chlorophenylsulfonamido)methyl]-N-cycloheptylthiazole-4-carboxamide [Homo sapiens, Mus musculus]; 3-chloro-N-([4-((2R,6S)-2,6-dimethylmorpholine-4-carbonyl)thiazol-2-yl]methyl)benzenesulfonamide [Homo sapiens, Mus musculus]; 3-chloro-N-([4-(piperidine-1-carbonyl)thiazol-2-yl]methyl)benzenesulfonamide [Homo sapiens, Mus musculus]; 3-chloro-N-([4-(pyrrolidine-1-carbonyl)thiazol-2-yl]methyl)benzenesulfonamide [Homo sapiens, Mus musculus]; 3-chloro-N-([5-((2R,6S)-2,6-dimethylmorpholine-4-carbonyl)pyridin-2-yl]methyl)benzenesulfonamide [Homo sapiens, Mus musculus]; 3-chloro-N-([5-(piperidine-1-carbonyl)pyridin-2-yl]methyl)benzenesulfonamide [Homo sapiens, Mus musculus]; 3-chloro-N-([5-(pyrrolidine-1-carbonyl)pyridin-2-yl]methyl)benzenesulfonamide [Homo sapiens, Mus musculus]; 6-[(3-chlorophenylsulfonamido)methyl]-N,N-diethylnicotinamide [Homo sapiens, Mus musculus]; 6-[(3-chlorophenylsulfonamido)methyl]-N-cycloheptyl-N-methylnicotinamide [Homo sapiens, Mus musculus]; 6-[(3-chlorophenylsulfonamido)methyl]-N-cycloheptyl-N-propylnicotinamide [Homo sapiens, Mus musculus]; 6-[(3-chlorophenylsulfonamido)methyl]-N-cycloheptylnicotinamide [Homo sapiens, Mus musculus]; N-butyl-2-[(3-chlorophenylsulfonamido)methyl]-N-cycloheptylthiazole-4-carboxamide [Homo sapiens, Mus musculus]; N-butyl-6-[(3-chlorophenylsulfonamido)methyl]-N-cycloheptylnicotinamide [Homo sapiens, Mus musculus]
IC50: for 6-[(3-chlorophenylsulfonamido)methyl]-N,N-diethylnicotinamide (18.94% inhibition at 0.001 mM, pH 7.4, 37°C) [Homo sapiens]; for 3-chloro-N-([5-(piperidine-1-carbonyl)pyridin-2-yl]methyl)benzenesulfonamide (18.95% inhibition at 0.001 mM, pH 7.4, 37°C) [Homo sapiens]; for 3-chloro-N-([4-((2R,6S)-2,6-dimethylmorpholine-4-carbonyl)thiazol-2-yl]methyl)benzenesulfonamide (21.8% inhibition at 0.001 mM, pH 7.4, 37°C) [Mus musculus]; for 3-chloro-N-([5-((2R,6S)-2,6-dimethylmorpholine-4-carbonyl)pyridin-2-yl]methyl)benzenesulfonamide (22.82% inhibition at 0.001 mM, pH 7.4, 37°C) [Homo sapiens]; for 3-chloro-N-([4-(pyrrolidine-1-carbonyl)thiazol-2-yl]methyl)benzenesulfonamide (27.21% inhibition at 0.001 mM, pH 7.4, 37°C) [Homo sapiens]; for 2-[(3-chlorophenylsulfonamido)methyl]-N,N-diethylthiazole-4-carboxamide (27.68% inhibition at 0.001 mM, pH 7.4, 37°C) [Mus musculus]; for 6-[(3-chlorophenylsulfonamido)methyl]-N,N-diethylnicotinamide (28.0% inhibition at 0.001 mM, pH 7.4, 37°C) [Mus musculus]; for 3-chloro-N-([5-(pyrrolidine-1-carbonyl)pyridin-2-yl]methyl)benzenesulfonamide (28.08% inhibition at 0.001 mM) [Homo sapiens]; for 2-[(3-chlorophenylsulfonamido)methyl]-N,N-diethylthiazole-4-carboxamide (30.88% inhibition at 0.001 mM, pH 7.4, 37°C) [Homo sapiens]; for 3-chloro-N-([4-(piperidine-1-carbonyl)thiazol-2-yl]methyl)benzenesulfonamide (31.44% inhibition at 0.001 mM, pH 7.4, 37°C) [Mus musculus]; for 3-chloro-N-([4-(piperidine-1-carbonyl)thiazol-2-yl]methyl)benzenesulfonamide (32.05% inhibition at 0.001 mM, pH 7.4, 37°C) [Homo sapiens]; for 3-chloro-N-([4-((2R,6S)-2,6-dimethylmorpholine-4-carbonyl)thiazol-2-yl]methyl)benzenesulfonamide (35.31% inhibition at 0.001 mM, pH 7.4, 37°C) [Homo sapiens]; for 6-[(3-chlorophenylsulfonamido)methyl]-N-cycloheptylnicotinamide (36.61% inhibition at 0.001 mM, pH 7.4, 37°C) [Homo sapiens]; for 3-chloro-N-([5-((2R,6S)-2,6-dimethylmorpholine-4-carbonyl)pyridin-2-yl]methyl)benzenesulfonamide (40.43% inhibition at 0.001 mM, pH 7.4, 37°C) [Mus musculus]; for 3-chloro-N-([5-(piperidine-1-carbonyl)pyridin-2-yl]methyl)benzenesulfonamide (40.43% inhibition at 0.001 mM, pH 7.4, 37°C) [Mus musculus]; for 3-chloro-N-([5-(pyrrolidine-1-carbonyl)pyridin-2-yl]methyl)benzenesulfonamide (8.42% inhibition at 0.001 mM, pH 7.4, 37°C) [Mus musculus]; for 3-chloro-N-([4-(pyrrolidine-1-carbonyl)thiazol-2-yl]methyl)benzenesulfonamide (8.49% inhibition at 0.001 mM, pH 7.4, 37°C) [Mus musculus]; 0.000006 mM for 2-[(3-chlorophenylsulfonamido)methyl]-N-cycloheptyl-N-methylthiazole-4-carboxamide (pH 7.4, 37°C) [Homo sapiens]; 0.000024 mM for N-butyl-6-[(3-chlorophenylsulfonamido)methyl]-N-cycloheptylnicotinamide (pH 7.4, 37°C) [Mus musculus]; 0.000045 mM for 6-[(3-chlorophenylsulfonamido)methyl]-N-cycloheptyl-N-methylnicotinamide (pH 7.4, 37°C) [Mus musculus]; 0.000057 mM for 6-[(3-chlorophenylsulfonamido)methyl]-N-cycloheptyl-N-methylnicotinamide (pH 7.4, 37°C) [Homo sapiens]; 0.000078 mM for 2-[(3-chlorophenylsulfonamido)methyl]-N-cycloheptyl-N-propylthiazole-4-carboxamide (pH 7.4, 37°C) [Homo sapiens]; 0.00008 mM for 6-[(3-chlorophenylsulfonamido)methyl]-N-cycloheptyl-N-propylnicotinamide (pH 7.4, 37°C) [Mus musculus]; 0.000084 mM for N-butyl-2-[(3-chlorophenylsulfonamido)methyl]-N-cycloheptylthiazole-4-carboxamide (pH 7.4, 37°C) [Homo sapiens]; 0.000143 mM for N-butyl-6-[(3-chlorophenylsulfonamido)methyl]-N-cycloheptylnicotinamide (pH 7.4, 37°C) [Homo sapiens]; 0.00021 mM for N-butyl-2-[(3-chlorophenylsulfonamido)methyl]-N-cycloheptylthiazole-4-carboxamide (pH 7.4, 37°C) [Mus musculus]; 0.000222 mM for 2-[(3-chlorophenylsulfonamido)methyl]-N-cycloheptylthiazole-4-carboxamide (pH 7.4, 37°C) [Homo sapiens]; 0.000279 mM for 2-[(3-chlorophenylsulfonamido)methyl]-N-cycloheptyl-N-propylthiazole-4-carboxamide (pH 7.4, 37°C) [Mus musculus]; 0.000307 mM for 2-[(3-chlorophenylsulfonamido)methyl]-N-cycloheptyl-N-methylthiazole-4-carboxamide (pH 7.4, 37°C) [Mus musculus]; 0.000375 mM for 6-[(3-chlorophenylsulfonamido)methyl]-N-cycloheptyl-N-propylnicotinamide (pH 7.4, 37°C) [Homo sapiens]
IC50: 0.000849 mM for 6-[(3-chlorophenylsulfonamido)methyl]-N-cycloheptylnicotinamide (pH 7.4, 37°C) [Mus musculus]; 0.001055 mM for 2-[(3-chlorophenylsulfonamido)methyl]-N-cycloheptylthiazole-4-carboxamide (pH 7.4, 37°C) [Mus musculus]
Cloning: expressed in HEK-293 cell [Homo sapiens, Mus musculus]
Names used: 11beta-hydroxysteroid dehydrogenase type 1 [Homo sapiens, Mus musculus]

Cho, Y.S.; Kim, C.H.; Cheon, H.G. Cell-based assay for screening 11beta-hydroxysteroid dehydrogenase 1 inhibitors (2009), Anal. Biochem., 392, 110-116.
Organisms: Mus musculus
Substrates and products: cortisone + NADPH + H+ -> cortisol + NADP+
Inhibitors (-): carbenoxolone
IC50: 0.000281 mM for carbenoxolone (cell-based assay, pH not specified in the publication, temperature not specified in the publication)
Source tissue: C2C12 cell (myotube)
Names used: 11beta-hydroxysteroid dehydrogenase 1

Sun, D.; Wang, Z.; Cardozo, M.; Choi, R.; Degraffenreid, M.; Di, Y.; He, X.; Jaen, J.C.; Labelle, M.; Liu, J.; Ma, J.; Miao, S.; Sudom, A.; Tang, L.; Tu, H.; Ursu, S.; Walker, N.; Yan, X.; Ye, Q.; Powers, J.P. Synthesis and optimization of arylsulfonylpiperazines as a novel class of inhibitors of 11 beta-hydroxysteroid dehydrogenase type 1 (11 beta-HSD1) (2009), Bioorg. Med. Chem. Lett., 19, 1522-1527.
Organisms: Homo sapiens
Substrates and products: cortisone + NADPH + H+ -> cortisol + NADP+
Inhibitors (-): (2R)-1-[(4-tert-butylphenyl)sulfonyl]-2-methyl-4-(4-nitrophenyl)piperazine; (2R)-1-[(4-tert-butylphenyl)sulfonyl]-2-methyl-4-(pyridin-4-ylmethyl)piperazine; (2R)-1-[(4-tert-butylphenyl)sulfonyl]-2-methyl-4-[1-(pyridin-4-yl)ethyl]piperazine; (2R)-1-[(4-tert-butylphenyl)sulfonyl]-2-methyl-4-[2-(pyridin-4-yl)ethyl]piperazine; (2R)-1-[(4-tert-butylphenyl)sulfonyl]-2-methyl-4-[3-(pyridin-4-yl)propyl]piperazine; (2R)-1-[(4-tert-butylphenyl)sulfonyl]-2-methyl-4-[phenyl(pyridin-4-yl)methyl]piperazine; (2R)-1-[[4-(1,1-difluoroethyl)phenyl]sulfonyl]-2-methyl-4-[2-(pyridin-4-yl)ethyl]piperazine; (2R)-1-[[4-(1-fluoroethyl)phenyl]sulfonyl]-2-methyl-4-[2-(pyridin-4-yl)ethyl]piperazine; (2R)-1-[[4-(2-fluoropropan-2-yl)phenyl]sulfonyl]-2-methyl-4-[2-(pyridin-4-yl)ethyl]piperazine; (2R)-2-methyl-4-[2-(pyridin-4-yl)ethyl]-1-[[4-(1,1,1,2-tetrafluoropropan-2-yl)phenyl]sulfonyl]piperazine; 1,1,1-trifluoro-2-(4-[[(2R)-2-methyl-4-[[1-(pyridin-3-yl)cyclobutyl]methyl]piperazin-1-yl]sulfonyl]phenyl)propan-2-ol; 1,1,1-trifluoro-2-(4-[[(2R)-2-methyl-4-[[1-(pyridin-3-yl)cyclopentyl]methyl]piperazin-1-yl]sulfonyl]phenyl)propan-2-ol; 1,1,1-trifluoro-2-(4-[[(2R)-2-methyl-4-[[1-(pyridin-3-yl)cyclopropyl]methyl]piperazin-1-yl]sulfonyl]phenyl)propan-2-ol; 1,1,1-trifluoro-2-(4-[[(2R)-2-methyl-4-[[1-(pyridin-4-yl)cyclobutyl]methyl]piperazin-1-yl]sulfonyl]phenyl)propan-2-ol; 1,1,1-trifluoro-2-(4-[[(2R)-2-methyl-4-[[1-(pyridin-4-yl)cyclopentyl]methyl]piperazin-1-yl]sulfonyl]phenyl)propan-2-ol; 1,1,1-trifluoro-2-(4-[[(2R)-2-methyl-4-[[1-(pyridin-4-yl)cyclopropyl]methyl]piperazin-1-yl]sulfonyl]phenyl)propan-2-ol; 1,1,1-trifluoro-2-[4-([(2R)-2-methyl-4-[2-(pyridin-2-yl)ethyl]piperazin-1-yl]sulfonyl)phenyl]propan-2-ol; 1,1,1-trifluoro-2-[4-([(2R)-2-methyl-4-[2-(pyridin-3-yl)ethyl]piperazin-1-yl]sulfonyl)phenyl]propan-2-ol; 1,1,1-trifluoro-2-[4-([(2R)-2-methyl-4-[2-(pyridin-4-yl)ethyl]piperazin-1-yl]sulfonyl)phenyl]propan-2-ol; 1-[(4-tert-butylphenyl)sulfonyl]-4-(4-nitrophenyl)piperazine; 1-[4-([(2R)-2-methyl-4-[2-(pyridin-4-yl)ethyl]piperazin-1-yl]sulfonyl)phenyl]ethanol; 1-[[(3R)-3-methyl-4-([4-[(2R)-1,1,1-trifluoro-2-hydroxypropan-2-yl]phenyl]sulfonyl)piperazin-1-yl]methyl]cyclopropanecarboxamide; 1-[[(3R)-3-methyl-4-([4-[(2S)-1,1,1-trifluoro-2-hydroxypropan-2-yl]phenyl]sulfonyl)piperazin-1-yl]methyl]cyclopropanecarboxamide; 1-[[(3R)-3-methyl-4-[[4-(1,1,1-trifluoro-2-hydroxypropan-2-yl)phenyl]sulfonyl]piperazin-1-yl]methyl]cyclobutanecarboxamide; 1-[[(3R)-3-methyl-4-[[4-(1,1,1-trifluoro-2-hydroxypropan-2-yl)phenyl]sulfonyl]piperazin-1-yl]methyl]cyclopropanecarboxamide; 2-[4-([(2R)-2-methyl-4-[2-(pyridin-4-yl)ethyl]piperazin-1-yl]sulfonyl)phenyl]propan-2-ol; 2-[4-([(2R)-4-[2,2-difluoro-2-(pyridin-3-yl)ethyl]-2-methylpiperazin-1-yl]sulfonyl)phenyl]-1,1,1-trifluoropropan-2-ol; 2-[4-([(2R)-4-[2,2-difluoro-2-(pyridin-4-yl)ethyl]-2-methylpiperazin-1-yl]sulfonyl)phenyl]-1,1,1-trifluoropropan-2-ol; 4-(1-[[(3R)-3-methyl-4-[[4-(1,1,1-trifluoro-2-hydroxypropan-2-yl)phenyl]sulfonyl]piperazin-1-yl]methyl]cyclopropyl)benzamide; 4-([(3R)-4-[(4-tert-butylphenyl)sulfonyl]-3-methylpiperazin-1-yl]methyl)-5,8-dihydroquinoline; 4-([1-[4-([(2R)-2-methyl-4-[2-(pyridin-4-yl)ethyl]piperazin-1-yl]sulfonyl)phenyl]cyclopropyl]methyl)morpholine; [1-[4-([(2R)-2-methyl-4-[2-(pyridin-4-yl)ethyl]piperazin-1-yl]sulfonyl)phenyl]cyclopropyl]methanol
IC50: 0.0000004 mM for 1,1,1-trifluoro-2-(4-[[(2R)-2-methyl-4-[[1-(pyridin-4-yl)cyclopropyl]methyl]piperazin-1-yl]sulfonyl]phenyl)propan-2-ol (pH not specified in the publication, temperature not specified in the publication); 0.0000005 mM for 1,1,1-trifluoro-2-(4-[[(2R)-2-methyl-4-[[1-(pyridin-3-yl)cyclopropyl]methyl]piperazin-1-yl]sulfonyl]phenyl)propan-2-ol (pH not specified in the publication, temperature not specified in the publication); 0.0000005 mM for 1,1,1-trifluoro-2-(4-[[(2R)-2-methyl-4-[[1-(pyridin-3-yl)cyclobutyl]methyl]piperazin-1-yl]sulfonyl]phenyl)propan-2-ol (pH not specified in the publication, temperature not specified in the publication); 0.0000006 mM for 1,1,1-trifluoro-2-(4-[[(2R)-2-methyl-4-[[1-(pyridin-4-yl)cyclobutyl]methyl]piperazin-1-yl]sulfonyl]phenyl)propan-2-ol (pH not specified in the publication, temperature not specified in the publication); 0.0000006 mM for 1,1,1-trifluoro-2-(4-[[(2R)-2-methyl-4-[[1-(pyridin-3-yl)cyclopentyl]methyl]piperazin-1-yl]sulfonyl]phenyl)propan-2-ol (pH not specified in the publication, temperature not specified in the publication); 0.0000007 mM for 1-[[(3R)-3-methyl-4-([4-[(2S)-1,1,1-trifluoro-2-hydroxypropan-2-yl]phenyl]sulfonyl)piperazin-1-yl]methyl]cyclopropanecarboxamide (pH not specified in the publication, temperature not specified in the publication); 0.0000008 mM for 1,1,1-trifluoro-2-(4-[[(2R)-2-methyl-4-[[1-(pyridin-4-yl)cyclopentyl]methyl]piperazin-1-yl]sulfonyl]phenyl)propan-2-ol (pH not specified in the publication, temperature not specified in the publication); 0.0000009 mM for 2-[4-([(2R)-4-[2,2-difluoro-2-(pyridin-4-yl)ethyl]-2-methylpiperazin-1-yl]sulfonyl)phenyl]-1,1,1-trifluoropropan-2-ol (pH not specified in the publication, temperature not specified in the publication); 0.000001 mM for (2R)-1-[(4-tert-butylphenyl)sulfonyl]-2-methyl-4-[3-(pyridin-4-yl)propyl]piperazine (pH not specified in the publication, temperature not specified in the publication); 0.0000011 mM for 2-[4-([(2R)-4-[2,2-difluoro-2-(pyridin-3-yl)ethyl]-2-methylpiperazin-1-yl]sulfonyl)phenyl]-1,1,1-trifluoropropan-2-ol (pH not specified in the publication, temperature not specified in the publication); 0.0000012 mM for 4-(1-[[(3R)-3-methyl-4-[[4-(1,1,1-trifluoro-2-hydroxypropan-2-yl)phenyl]sulfonyl]piperazin-1-yl]methyl]cyclopropyl)benzamide (pH not specified in the publication, temperature not specified in the publication); 0.0000013 mM for 1,1,1-trifluoro-2-[4-([(2R)-2-methyl-4-[2-(pyridin-3-yl)ethyl]piperazin-1-yl]sulfonyl)phenyl]propan-2-ol (pH not specified in the publication, temperature not specified in the publication); 0.0000017 mM for 1-[[(3R)-3-methyl-4-[[4-(1,1,1-trifluoro-2-hydroxypropan-2-yl)phenyl]sulfonyl]piperazin-1-yl]methyl]cyclopropanecarboxamide (pH not specified in the publication, temperature not specified in the publication); 0.0000022 mM for 1,1,1-trifluoro-2-[4-([(2R)-2-methyl-4-[2-(pyridin-4-yl)ethyl]piperazin-1-yl]sulfonyl)phenyl]propan-2-ol (pH not specified in the publication, temperature not specified in the publication); 0.000003 mM for (2R)-1-[(4-tert-butylphenyl)sulfonyl]-2-methyl-4-(4-nitrophenyl)piperazine (pH not specified in the publication, temperature not specified in the publication); 0.000003 mM for 1-[[(3R)-3-methyl-4-[[4-(1,1,1-trifluoro-2-hydroxypropan-2-yl)phenyl]sulfonyl]piperazin-1-yl]methyl]cyclobutanecarboxamide (pH not specified in the publication, temperature not specified in the publication); 0.0000034 mM for (2R)-1-[(4-tert-butylphenyl)sulfonyl]-2-methyl-4-[1-(pyridin-4-yl)ethyl]piperazine (pH not specified in the publication, temperature not specified in the publication); 0.000004 mM for (2R)-2-methyl-4-[2-(pyridin-4-yl)ethyl]-1-[[4-(1,1,1,2-tetrafluoropropan-2-yl)phenyl]sulfonyl]piperazine (pH not specified in the publication, temperature not specified in the publication); 0.000004 mM for [1-[4-([(2R)-2-methyl-4-[2-(pyridin-4-yl)ethyl]piperazin-1-yl]sulfonyl)phenyl]cyclopropyl]methanol (pH not specified in the publication, temperature not specified in the publication)
IC50: 0.000005 mM for 2-[4-([(2R)-2-methyl-4-[2-(pyridin-4-yl)ethyl]piperazin-1-yl]sulfonyl)phenyl]propan-2-ol (pH not specified in the publication, temperature not specified in the publication); 0.0000053 mM for (2R)-1-[(4-tert-butylphenyl)sulfonyl]-2-methyl-4-[2-(pyridin-4-yl)ethyl]piperazine (pH not specified in the publication, temperature not specified in the publication); 0.0000073 mM for 4-([(3R)-4-[(4-tert-butylphenyl)sulfonyl]-3-methylpiperazin-1-yl]methyl)-5,8-dihydroquinoline (pH not specified in the publication, temperature not specified in the publication); 0.0000079 mM for 1-[[(3R)-3-methyl-4-([4-[(2R)-1,1,1-trifluoro-2-hydroxypropan-2-yl]phenyl]sulfonyl)piperazin-1-yl]methyl]cyclopropanecarboxamide (pH not specified in the publication, temperature not specified in the publication); 0.000008 mM for 4-([1-[4-([(2R)-2-methyl-4-[2-(pyridin-4-yl)ethyl]piperazin-1-yl]sulfonyl)phenyl]cyclopropyl]methyl)morpholine (pH not specified in the publication, temperature not specified in the publication); 0.00001 mM for 1-[(4-tert-butylphenyl)sulfonyl]-4-(4-nitrophenyl)piperazine (pH not specified in the publication, temperature not specified in the publication); 0.00001 mM for 1,1,1-trifluoro-2-[4-([(2R)-2-methyl-4-[2-(pyridin-2-yl)ethyl]piperazin-1-yl]sulfonyl)phenyl]propan-2-ol (pH not specified in the publication, temperature not specified in the publication); 0.0000113 mM for (2R)-1-[(4-tert-butylphenyl)sulfonyl]-2-methyl-4-(pyridin-4-ylmethyl)piperazine (pH not specified in the publication, temperature not specified in the publication); 0.000012 mM for 1-[4-([(2R)-2-methyl-4-[2-(pyridin-4-yl)ethyl]piperazin-1-yl]sulfonyl)phenyl]ethanol (pH not specified in the publication, temperature not specified in the publication); 0.000016 mM for (2R)-1-[[4-(1-fluoroethyl)phenyl]sulfonyl]-2-methyl-4-[2-(pyridin-4-yl)ethyl]piperazine (pH not specified in the publication, temperature not specified in the publication); 0.00003 mM for (2R)-1-[[4-(1,1-difluoroethyl)phenyl]sulfonyl]-2-methyl-4-[2-(pyridin-4-yl)ethyl]piperazine (pH not specified in the publication, temperature not specified in the publication); 0.000036 mM for (2R)-1-[[4-(2-fluoropropan-2-yl)phenyl]sulfonyl]-2-methyl-4-[2-(pyridin-4-yl)ethyl]piperazine (pH not specified in the publication, temperature not specified in the publication); 0.000094 mM for (2R)-1-[(4-tert-butylphenyl)sulfonyl]-2-methyl-4-[phenyl(pyridin-4-yl)methyl]piperazine (pH not specified in the publication, temperature not specified in the publication)
Cloning: Baculovirus-produced recombinant protein
Names used: 11beta-hydroxysteroid dehydrogenase type 1

Siu, M.; Johnson, T.O.; Wang, Y.; Nair, S.K.; Taylor, W.D.; Cripps, S.J.; Matthews, J.J.; Edwards, M.P.; Pauly, T.A.; Ermolieff, J.; Castro, A.; Hosea, N.A.; LaPaglia, A.; Fanjul, A.N.; Vogel, J.E. N-(Pyridin-2-yl) arylsulfonamide inhibitors of 11beta-hydroxysteroid dehydrogenase type 1: Discovery of PF-915275 (2009), Bioorg. Med. Chem. Lett., 19, 3493-3497.
Organisms: Homo sapiens
Substrates and products: cortisone + NADPH + H+ -> cortisol + NADP+
Inhibitors (-): (6-[[(3-chloro-2-methylphenyl)sulfonyl]amino]pyridin-2-yl)acetic acid; 2-(6-[[(3-chloro-2-methylphenyl)sulfonyl]amino]pyridin-2-yl)-N,N-diethylacetamide; 3-chloro-2-methyl-N-(6-methylpyridin-2-yl)benzenesulfonamide; 3-chloro-2-methyl-N-[6-(2-morpholin-4-yl-2-oxoethyl)-pyridin-2-yl]-benzenesulfonamide; 3-chloro-2-methyl-N-[6-[2-(4-methylpiperazin-1-yl)-2-oxoethyl]pyridin-2-yl]benzenesulfonamide; 3-chloro-2-methyl-N-[6-[2-oxo-2-(piperidin-1-yl)ethyl]pyridin-2-yl]benzenesulfonamide; 3-chloro-2-methyl-N-[6-[2-oxo-2-(pyrrolidin-1-yl)ethyl]pyridin-2-yl]benzenesulfonamide; 3-chloro-2-methyl-N-[6-[2-oxo-2-(thiomorpholin-4-yl)ethyl]pyridin-2-yl]benzenesulfonamide; 4'-chloro-N-(6-methylpyridin-2-yl)biphenyl-4-sulfonamide; 4'-cyano-N-(6-cyclopropylpyridin-2-yl)biphenyl-4-sulfonamide; 4'-cyano-N-(6-ethylpyridin-2-yl)biphenyl-4-sulfonamide; 4'-cyano-N-(6-methylpyridin-2-yl)biphenyl-4-sulfonamide; 4'-cyano-N-[6-(ethylamino)pyridin-2-yl]biphenyl-4-sulfonamide; 4'-cyano-N-[6-(methylamino)pyridin-2-yl]biphenyl-4-sulfonamide; 4'-cyano-N-[6-(propan-2-yl)pyridin-2-yl]biphenyl-4-sulfonamide; 4'-fluoro-N-(6-methylpyridin-2-yl)biphenyl-4-sulfonamide; 4'-methyl-N-(6-methylpyridin-2-yl)biphenyl-4-sulfonamide; 4-methoxy-N-(6-methylpyridin-2-yl)benzenesulfonamide; 4-tert-butyl-N-(6-methylpyridin-2-yl)benzenesulfonamide; N-(6-aminopyridin-2-yl)-4'-cyanobiphenyl-4-sulfonamide; N-(6-methylpyridin-2-yl)-2-(trifluoromethyl)benzenesulfonamide; N-(6-methylpyridin-2-yl)-4-(trifluoromethyl)benzenesulfonamide; N-(6-methylpyridin-2-yl)biphenyl-4-sulfonamide; N-(6-methylpyridin-2-yl)naphthalene-1-sulfonamide; N-(6-methylpyridin-2-yl)naphthalene-2-sulfonamide; N-[6-[2-(4-benzylpiperazin-1-yl)-2-oxoethyl]pyridin-2-yl]-3-chloro-2-methylbenzenesulfonamide
Ki: for N-(6-aminopyridin-2-yl)-4'-cyanobiphenyl-4-sulfonamide (Ki below 0.000001 mM, pH not specified in the publication, temperature not specified in the publication); 0.0000017 mM for 4'-cyano-N-[6-(propan-2-yl)pyridin-2-yl]biphenyl-4-sulfonamide (pH not specified in the publication, temperature not specified in the publication); 0.0000019 mM for 4'-cyano-N-(6-cyclopropylpyridin-2-yl)biphenyl-4-sulfonamide (pH not specified in the publication, temperature not specified in the publication); 0.000004 mM for 4'-cyano-N-(6-methylpyridin-2-yl)biphenyl-4-sulfonamide (pH not specified in the publication, temperature not specified in the publication); 0.0000048 mM for 4'-cyano-N-[6-(ethylamino)pyridin-2-yl]biphenyl-4-sulfonamide (pH not specified in the publication, temperature not specified in the publication); 0.0000058 mM for 4'-chloro-N-(6-methylpyridin-2-yl)biphenyl-4-sulfonamide (pH not specified in the publication, temperature not specified in the publication); 0.0000066 mM for 4'-cyano-N-(6-ethylpyridin-2-yl)biphenyl-4-sulfonamide (pH not specified in the publication, temperature not specified in the publication); 0.0000098 mM for 4'-cyano-N-[6-(methylamino)pyridin-2-yl]biphenyl-4-sulfonamide (pH not specified in the publication, temperature not specified in the publication); 0.00002 mM for 4'-fluoro-N-(6-methylpyridin-2-yl)biphenyl-4-sulfonamide (pH not specified in the publication, temperature not specified in the publication); 0.000048 mM for N-(6-methylpyridin-2-yl)biphenyl-4-sulfonamide (pH not specified in the publication, temperature not specified in the publication); 0.000062 mM for 4'-methyl-N-(6-methylpyridin-2-yl)biphenyl-4-sulfonamide (pH not specified in the publication, temperature not specified in the publication); 0.000084 mM for N-(6-methylpyridin-2-yl)naphthalene-2-sulfonamide (pH not specified in the publication, temperature not specified in the publication); 0.000108 mM for N-(6-methylpyridin-2-yl)-4-(trifluoromethyl)benzenesulfonamide (pH not specified in the publication, temperature not specified in the publication); 0.000169 mM for 3-chloro-2-methyl-N-[6-[2-oxo-2-(piperidin-1-yl)ethyl]pyridin-2-yl]benzenesulfonamide (pH not specified in the publication, temperature not specified in the publication); 0.000169 mM for 3-chloro-2-methyl-N-(6-methylpyridin-2-yl)benzenesulfonamide (pH not specified in the publication, temperature not specified in the publication); 0.000287 mM for 2-(6-[[(3-chloro-2-methylphenyl)sulfonyl]amino]pyridin-2-yl)-N,N-diethylacetamide (pH not specified in the publication, temperature not specified in the publication)
IC50: for N-(6-methylpyridin-2-yl)-2-(trifluoromethyl)benzenesulfonamide (1% inhibition at 0.0001 mM, pH not specified in the publication, temperature not specified in the publication); for N-(6-methylpyridin-2-yl)naphthalene-1-sulfonamide (10% inhibition at 0.0001 mM, pH not specified in the publication, temperature not specified in the publication); for 3-chloro-2-methyl-N-[6-[2-oxo-2-(pyrrolidin-1-yl)ethyl]pyridin-2-yl]benzenesulfonamide (11% inhibition at 0.0001 mM, pH not specified in the publication, temperature not specified in the publication); for N-[6-[2-(4-benzylpiperazin-1-yl)-2-oxoethyl]pyridin-2-yl]-3-chloro-2-methylbenzenesulfonamide (22% inhibition at 0.0001 mM, pH not specified in the publication, temperature not specified in the publication); for 4-methoxy-N-(6-methylpyridin-2-yl)benzenesulfonamide (23% inhibition at 0.0001 mM, pH not specified in the publication, temperature not specified in the publication); for (6-[[(3-chloro-2-methylphenyl)sulfonyl]amino]pyridin-2-yl)acetic acid (25% inhibition at 0.0001 mM, pH not specified in the publication, temperature not specified in the publication); for 4-tert-butyl-N-(6-methylpyridin-2-yl)benzenesulfonamide (32% inhibition at 0.0001 mM, pH not specified in the publication, temperature not specified in the publication); for 3-chloro-2-methyl-N-[6-[2-oxo-2-(thiomorpholin-4-yl)ethyl]pyridin-2-yl]benzenesulfonamide (39% inhibition at 0.0001 mM, pH not specified in the publication, temperature not specified in the publication); for 3-chloro-2-methyl-N-[6-(2-morpholin-4-yl-2-oxoethyl)-pyridin-2-yl]-benzenesulfonamide (6% inhibition at 0.0001 mM, pH not specified in the publication, temperature not specified in the publication); for 3-chloro-2-methyl-N-[6-[2-(4-methylpiperazin-1-yl)-2-oxoethyl]pyridin-2-yl]benzenesulfonamide (8% inhibition at 0.0001 mM, pH not specified in the publication, temperature not specified in the publication)
Source tissue: adipose tissue; liver
Names used: 11beta-hydroxysteroid dehydrogenase type 1

Zhang, X.; Zhou, Z.; Yang, H.; Chen, J.; Feng, Y.; Du, L.; Leng, Y.; Shen, J. 4-(Phenylsulfonamidomethyl)benzamides as potent and selective inhibitors of the 11beta-hydroxysteroid dehydrogenase type 1 with efficacy in diabetic ob/ob mice (2009), Bioorg. Med. Chem. Lett., 19, 4455-4458.
Organisms: Homo sapiens, Mus musculus
Substrates and products: cortisone + NADPH + H+ -> cortisol + NADP+ [Mus musculus, Homo sapiens]
Inhibitors (-): 2-chloro-N-(4-[[(2R,6S)-2,6-dimethylmorpholin-4-yl]carbonyl]benzyl)benzenesulfonamide [Homo sapiens, Mus musculus]; 3-chloro-N-(4-[[(2R,6S)-2,6-dimethylmorpholin-4-yl]carbonyl]benzyl)-4-fluorobenzenesulfonamide [Homo sapiens, Mus musculus]; 3-chloro-N-(4-[[(2R,6S)-2,6-dimethylmorpholin-4-yl]carbonyl]benzyl)benzenesulfonamide [Homo sapiens, Mus musculus]; 3-chloro-N-[4-(morpholin-4-ylcarbonyl)benzyl]benzenesulfonamide [Homo sapiens, Mus musculus]; 3-chloro-N-[4-(piperidin-1-ylcarbonyl)benzyl]benzenesulfonamide [Homo sapiens, Mus musculus]; 3-chloro-N-[4-(pyrrolidin-1-ylcarbonyl)benzyl]benzenesulfonamide [Homo sapiens, Mus musculus]; 3-chloro-N-[4-[(4-methylpiperazin-1-yl)carbonyl]benzyl]benzenesulfonamide [Homo sapiens, Mus musculus]; 4-([[(3-chlorophenyl)sulfonyl]amino]methyl)-N,N-diethylbenzamide [Homo sapiens, Mus musculus]; 4-([[(3-chlorophenyl)sulfonyl]amino]methyl)-N-(tricyclo[3.3.1.13,7]dec-1-yl)benzamide [Homo sapiens, Mus musculus]; 4-([[(3-chlorophenyl)sulfonyl]amino]methyl)-N-cycloheptyl-N-methylbenzamide [Homo sapiens, Mus musculus]; 4-([[(3-chlorophenyl)sulfonyl]amino]methyl)-N-cycloheptyl-N-propylbenzamide [Homo sapiens, Mus musculus]; 4-([[(3-chlorophenyl)sulfonyl]amino]methyl)-N-cycloheptylbenzamide [Homo sapiens, Mus musculus]; 4-([[(3-chlorophenyl)sulfonyl]amino]methyl)-N-cyclohexylbenzamide [Homo sapiens, Mus musculus]; 4-([[(3-chlorophenyl)sulfonyl]amino]methyl)-N-cyclopentylbenzamide [Homo sapiens, Mus musculus]; 4-chloro-N-(4-[[(2R,6S)-2,6-dimethylmorpholin-4-yl]carbonyl]benzyl)benzenesulfonamide [Homo sapiens, Mus musculus]; glycyrrhizic acid [Homo sapiens, Mus musculus]; N-(4-[[(2R,6S)-2,6-dimethylmorpholin-4-yl]carbonyl]benzyl)-3-(trifluoromethyl)benzenesulfonamide [Homo sapiens, Mus musculus]; N-butyl-4-([[(3-chlorophenyl)sulfonyl]amino]methyl)-N-cycloheptylbenzamide [Homo sapiens, Mus musculus]